Left side:
- an N(4)-{alpha-Neu5Ac-(2->3)-beta-D-Gal-(1->4)-beta-D-GlcNAc-(1->2)-alpha-D-Man-(1->3)-[beta-D-GlcNAc-(1->4)]-[beta-D-GlcNAc-(1->2)-alpha-D-Man-(1->6)]-beta-D-Man-(1->4)-beta-D-GlcNAc-(1->4)-[alpha-L-Fuc-(1->6)]-beta-D-GlcNAc}-L-asparaginyl-[protein]: GENERIC:20571; reactive part an N(4)-{alpha-Neu5Ac-(2->3)-beta-D-Gal-(1->4)-beta-D-GlcNAc-(1->2)-alpha-D-Man-(1->3)-[beta-D-GlcNAc-(1->4)]-[beta-D-GlcNAc-(1->2)-alpha-D-Man-(1->6)]-beta-D-Man-(1->4)-beta-D-GlcNAc-(1->4)-[alpha-L-Fuc-(1->6)]-beta-D-GlcNAc}-L-Asn residue (CHEBI:234337)
- UDP-alpha-D-galactose [UDP-α-D-galactose(2−)]: CHEBI:66914; formula C15H22N2O17P2, charge -2; SMILES O=c1ccn([C@@H]2O[C@H](COP(=O)([O-])OP(=O)([O-])O[C@H]3O[C@H](CO)[C@H](O)[C@H](O)[C@H]3O)[C@@H](O)[C@H]2O)c(=O)[nH]1
Right side:
- an N(4)-{alpha-Neu5Ac-(2->3)-beta-D-Gal-(1->4)-beta-D-GlcNAc-(1->2)-alpha-D-Man-(1->3)-[beta-D-GlcNAc-(1->4)]-[beta-D-Gal-(1->4)-beta-D-GlcNAc-(1->2)-alpha-D-Man-(1->6)]-beta-D-Man-(1->4)-beta-D-GlcNAc-(1->4)-[alpha-L-Fuc-(1->6)]-beta-D-GlcNAc}-L-asparaginyl-[protein]: GENERIC:20572; reactive part an N(4)-{alpha-Neu5Ac-(2->3)-beta-D-Gal-(1->4)-beta-D-GlcNAc-(1->2)-alpha-D-Man-(1->3)-[beta-D-GlcNAc-(1->4)]-[beta-D-Gal-(1->4)-beta-D-GlcNAc-(1->2)-alpha-D-Man-(1->6)]-beta-D-Man-(1->4)-beta-D-GlcNAc-(1->4)-[alpha-L-Fuc-(1->6)]-beta-D-GlcNAc}-L-Asn residue (CHEBI:234338)
- UDP [UDP(3−)]: CHEBI:58223; formula C9H11N2O12P2, charge -3; SMILES O=c1ccn([C@@H]2O[C@H](COP(=O)([O-])OP(=O)([O-])[O-])[C@@H](O)[C@H]2O)c(=O)[nH]1
- H(+) [hydron]: CHEBI:15378; formula H, charge 1; SMILES [H+]
Reaction SMILES (left to right): *N[C@@H](CC(=O)N[C@@H]1O[C@H](CO[C@]2([H])O[C@@H](C)[C@@H](O)[C@@H](O)[C@@H]2O)[C@@H](O[C@@H]2O[C@H](CO)[C@@H](O[C@@H]3O[C@H](CO[C@H]4O[C@H](CO)[C@@H](O)[C@H](O)[C@@H]4O[C@@H]4O[C@H](CO)[C@@H](O)[C@H](O)[C@H]4NC(C)=O)[C@@H](O[C@@H]4O[C@H](CO)[C@@H](O)[C@H](O)[C@H]4NC(C)=O)[C@H](O[C@H]4O[C@H](CO)[C@@H](O)[C@H](O)[C@@H]4O[C@@H]4O[C@H](CO)[C@@H](O[C@@H]5O[C@H](CO)[C@H](O)[C@H](O[C@]6(C(=O)[O-])C[C@H](O)[C@@H](NC(C)=O)[C@]([H])([C@H](O)[C@H](O)CO)O6)[C@H]5O)[C@H](O)[C@H]4NC(C)=O)[C@@H]3O)[C@H](O)[C@H]2NC(C)=O)[C@H](O)[C@H]1NC(C)=O)C(*)=O.O=C1C=CN([C@@H]2O[C@H](COP(=O)([O-])OP(=O)([O-])O[C@H]3O[C@H](CO)[C@H](O)[C@H](O)[C@H]3O)[C@@H](O)[C@H]2O)C(=O)N1>>*N[C@@H](CC(=O)N[C@@H]1O[C@H](CO[C@]2([H])O[C@@H](C)[C@@H](O)[C@@H](O)[C@@H]2O)[C@@H](O[C@@H]2O[C@H](CO)[C@@H](O[C@@H]3O[C@H](CO[C@H]4O[C@H](CO)[C@@H](O)[C@H](O)[C@@H]4O[C@@H]4O[C@H](CO)[C@@H](O[C@@H]5O[C@H](CO)[C@H](O)[C@H](O)[C@H]5O)[C@H](O)[C@H]4NC(C)=O)[C@@H](O[C@@H]4O[C@H](CO)[C@@H](O)[C@H](O)[C@H]4NC(C)=O)[C@H](O[C@H]4O[C@H](CO)[C@@H](O)[C@H](O)[C@@H]4O[C@@H]4O[C@H](CO)[C@@H](O[C@@H]5O[C@H](CO)[C@H](O)[C@H](O[C@]6(C(=O)[O-])C[C@H](O)[C@@H](NC(C)=O)[C@]([H])([C@H](O)[C@H](O)CO)O6)[C@H]5O)[C@H](O)[C@H]4NC(C)=O)[C@@H]3O)[C@H](O)[C@H]2NC(C)=O)[C@H](O)[C@H]1NC(C)=O)C(*)=O.O=C1C=CN([C@@H]2O[C@H](COP(=O)([O-])OP(=O)([O-])[O-])[C@@H](O)[C@H]2O)C(=O)N1.[H+]
Status: approved, chemically balanced.

Enzymes curated in Swiss-Prot (4 proteins, 4 organisms):
- Homo sapiens (Human): B4GALT1, Beta-1,4-galactosyltransferase 1 (P15291; physiological direction left-to-right; experimental; PMID:37632720)
- Bos taurus (Bovine): B4GALT1, Beta-1,4-galactosyltransferase 1 (P08037; physiological direction left-to-right; by similarity)
- Mus musculus (Mouse): B4galt1, Beta-1,4-galactosyltransferase 1 (P15535; physiological direction left-to-right; by similarity)
- Rattus norvegicus (Rat): B4galt1, Beta-1,4-galactosyltransferase 1 (P80225; physiological direction left-to-right; by similarity)

Literature: PMID:37632720

These participants make up RHEA:85391: an N(4)-{alpha-Neu5Ac-(2->3)-beta-D-Gal-(1->4)-beta-D-GlcNAc-(1->2)-alpha-D-Man-(1->3)-[beta-D-GlcNAc-(1->4)]-[beta-D-GlcNAc-(1->2)-alpha-D-Man-(1->6)]-beta-D-Man-(1->4)-beta-D-GlcNAc-(1->4)-[alpha-L-Fuc-(1->6)]-beta-D-GlcNAc}-L-asparaginyl-[protein] + UDP-alpha-D-galactose = an N(4)-{alpha-Neu5Ac-(2->3)-beta-D-Gal-(1->4)-beta-D-GlcNAc-(1->2)-alpha-D-Man-(1->3)-[beta-D-GlcNAc-(1->4)]-[beta-D-Gal-(1->4)-beta-D-GlcNAc-(1->2)-alpha-D-Man-(1->6)]-beta-D-Man-(1->4)-beta-D-GlcNAc-(1->4)-[alpha-L-Fuc-(1->6)]-beta-D-GlcNAc}-L-asparaginyl-[protein] + UDP + H(+)
